Reaction: 5-guanidino-2-oxopentanoate (MNXM1037) + AH2 (MNXM1105763) + NH4(+) (MNXM729302) = D-arginine (MNXM1552) + A (MNXM35) + H2O (WATER)
Not balanced or not checked.
Compounds:
- 5-guanidino-2-oxopentanoate (MNXM1037; chebi:58489), C6H11N3O3, charge 0, SMILES NC(=[NH2+])NCCCC(=O)C(=O)[O-]
- AH2 (MNXM1105763; chebi:17499), H4*, charge 0, SMILES [H][*]([H])([H])[H]
- NH4(+) (MNXM729302; chebi:28938), H4N, charge 1, SMILES [H][N+]([H])([H])[H]
- D-arginine (MNXM1552; chebi:32689), C6H15N4O2, charge 1, SMILES NC(=[NH2+])NCCC[C@@H]([NH3+])C(=O)[O-]
- A (MNXM35; chebi:13193), H4*, charge 0, SMILES [H][*]([H])([H])[H]
- H2O (WATER; mnx:WATER), H2O, charge 0, SMILES [H]O[H]

The same reaction in each source database:
- Rhea: D-arginine + A + H2O = 5-guanidino-2-oxopentanoate + AH2 + NH4(+)

Names: D-arginine dehydrogenase
EC numbers: 1.4.99.6 (D-arginine dehydrogenase)
Source identifiers: Rhea 43572
MetaNetX MNXR168361
